# ZNF189 protein (gene ZNF189, UniProt A5PJY6, BMDBP01806)

Organism: Bos taurus
Type: enzyme
General function: Involved in nucleic acid binding

## Associated metabolites
trans-Aconitic acid; Zinc